Type: protein
Organism: Homo sapiens

Curated causal relations that act on it:
PRKACA (cAMP-dependent protein kinase catalytic subunit alpha) down-regulates the activity of [this protein] by phosphorylation at Thr214 (LVLRRRQtYLCYEVE).
  Evidence (PMID 31165764; in vitro): Here we show that protein kinase A (PKA) physically binds to A3B and phosphorylates Thr214.

Regulated entity: APOBEC3B
Identifier: Q9UH17
Protein name: DNA dC->dU-editing enzyme APOBEC-3B